# (3S,5S)-3,5-Diaminohexanoate
KEGG compound C01186
Also called: L-erythro-3,5-Diaminohexanoate; (3S,5S)-3,5-Diaminocaproate; L-erythro-3,5-Diaminocaproate

[Properties]
- Formula: C6H14N2O2
- Exact mass: 146.1055
- Mol weight: 146.19

[Reactions]
- (3S)-3,6-Diaminohexanoate <=> (3S,5S)-3,5-Diaminohexanoate (R03275, EC 5.4.3.3)
- (3S,5S)-3,5-Diaminohexanoate + H2O + NAD+ <=> (S)-5-Amino-3-oxohexanoic acid + Ammonia + NADH + H+ (R03349, EC 1.4.1.11)

[Pathways]
- Lysine degradation (map00310)
- Metabolic pathways (map01100)

[Cross-references]
- PubChem: 4412
- NIKKAJI: J2.364.557B
